Reaction: UDP + a beta-D-galactosyl-N-acylsphingosine = UDP-alpha-D-galactose + an N-acylsphingosine
Not balanced or not checked.
Compounds:
- UDP (MNXM1102128; chebi:58223), C9H11N2O12P2, charge -3, SMILES O=C1C=CN([C@@H]2O[C@H](COP(=O)([O-])OP(=O)([O-])[O-])[C@@H](O)[C@H]2O)C(=O)N1
- a beta-D-galactosyl-N-acylsphingosine (MNXM1105961; metacycM:A-GALACTOSYLCERAMIDE), C25H46NO8*, charge 0, SMILES [*]C(=O)N[C@@H](CO[C@@H]1O[C@H](CO)[C@H](O)[C@H](O)[C@H]1O)[C@H](O)/C=C/CCCCCCCCCCCCC
- UDP-alpha-D-galactose (MNXM1104754; chebi:66914), C15H22N2O17P2, charge -2, SMILES O=C1C=CN([C@@H]2O[C@H](COP(=O)([O-])OP(=O)([O-])O[C@H]3O[C@H](CO)[C@H](O)[C@H](O)[C@H]3O)[C@@H](O)[C@H]2O)C(=O)N1
- an N-acylsphingosine (MNXM1105909; metacycM:N-Acylsphingosine), C19H36NO3*, charge 0, SMILES [*]C(=O)N[C@@H](CO)[C@H](O)/C=C/CCCCCCCCCCCCC

The same reaction in each source database:
- MetaCyc: UDP-alpha-D-galactose + an N-acylsphingosine => a beta-D-galactosyl-N-acylsphingosine + UDP + H+

Names: N-acylsphingosine galactosyltransferase
EC numbers: 2.4.1.47 (N-acylsphingosine galactosyltransferase)
Source identifiers: MetaCyc 2.4.1.47-RXN
MetaNetX MNXR192612
